Reaction: UDP (MNXM1102128) + beta-L-arabinose 1-phosphate (MNXM1105775) + H(+) (MNXM1) = UDP-beta-L-arabinofuranose (MNXM731135) + phosphate (MNXM9)
Mass and charge balanced.
Compounds:
- UDP (MNXM1102128; chebi:58223), C9H11N2O12P2, charge -3, SMILES O=C1C=CN([C@@H]2O[C@H](COP(=O)([O-])OP(=O)([O-])[O-])[C@@H](O)[C@H]2O)C(=O)N1
- beta-L-arabinose 1-phosphate (MNXM1105775; chebi:57521), C5H9O8P, charge -2, SMILES O=P([O-])([O-])O[C@H]1OC[C@H](O)[C@H](O)[C@H]1O
- H(+) (MNXM1; mnx:PROTON), H, charge 1, SMILES [H+]
- UDP-beta-L-arabinofuranose (MNXM731135; chebi:61463), C14H20N2O16P2, charge -2, SMILES O=C1C=CN([C@@H]2O[C@H](COP(=O)([O-])OP(=O)([O-])O[C@H]3O[C@@H](CO)[C@H](O)[C@H]3O)[C@@H](O)[C@H]2O)C(=O)N1
- phosphate (MNXM9; chebi:43474), HO4P, charge -2, SMILES [H]OP(=O)([O-])[O-]

The same reaction in each source database:
- ModelSEED: UDP + beta-L-Arabinose 1-phosphate = Phosphate + UDP-L-arabinofuranose

Names: RXN-7381.c.metaexp.CPD-12511; aldose-1-phosphate nucleotidyltransferase
EC numbers: 2.7.7.37 (aldose-1-phosphate nucleotidyltransferase)
Source identifiers: ModelSEED rxn37281
MetaNetX MNXR182267
